ZDB-PUB-170920-2
GO-CAM causal activity model. Organism: Danio rerio.

Steps, upstream to downstream:
1. DNA 5-methylcytosine dioxygenase activity, enabled by tet2 [genetic interaction, mutant phenotype: PMID 28926578]
   input: nppa [PMID 28926578]
   part of: regulation of gene expression (input nppa) [PMID 28926578]
2. DNA 5-methylcytosine dioxygenase activity, enabled by tet3 [genetic interaction, mutant phenotype: PMID 28926578]
   input: nppa [PMID 28926578]
   part of: regulation of gene expression (input nppa) [PMID 28926578]
3. DNA 5-methylcytosine dioxygenase activity, enabled by tet2 [author statement supported by traceable reference, genetic interaction, mutant phenotype: PMID 28926578]
   is causally upstream of or within step 8 (Notch signaling pathway) [genetic interaction, mutant phenotype: PMID 28926578]
4. DNA 5-methylcytosine dioxygenase activity, enabled by tet3 [author statement supported by traceable reference, genetic interaction, mutant phenotype: PMID 28926578]
   is causally upstream of or within step 6 (Wnt signaling pathway) [genetic interaction, mutant phenotype: PMID 28926578]
5. DNA 5-methylcytosine dioxygenase activity, enabled by tet2 [author statement supported by traceable reference, genetic interaction, mutant phenotype: PMID 28926578]
   is causally upstream of or within step 6 (Wnt signaling pathway) [genetic interaction, mutant phenotype: PMID 28926578]
6. Wnt signaling pathway
   is causally upstream of, negative effect (-) step 9 (cell morphogenesis) [genetic interaction, mutant phenotype: PMID 28926578]
7. DNA 5-methylcytosine dioxygenase activity, enabled by tet3 [author statement supported by traceable reference, genetic interaction, mutant phenotype: PMID 28926578]
   is causally upstream of or within step 8 (Notch signaling pathway) [genetic interaction, mutant phenotype: PMID 28926578]
8. Notch signaling pathway
   is causally upstream of, negative effect (-) step 9 (cell morphogenesis) [genetic interaction, mutant phenotype: PMID 28926578]
9. cell morphogenesis
   results in morphogenesis of: retinal ganglion cell [PMID 28926578]
10. DNA 5-methylcytosine dioxygenase activity, enabled by tet2 [author statement supported by traceable reference, genetic interaction, mutant phenotype: PMID 28926578]
   is causally upstream of or within step 12 (cell morphogenesis) [genetic interaction, mutant phenotype: PMID 28926578]
11. DNA 5-methylcytosine dioxygenase activity, enabled by tet3 [author statement supported by traceable reference, genetic interaction, mutant phenotype: PMID 28926578]
   is causally upstream of or within step 12 (cell morphogenesis) [genetic interaction, mutant phenotype: PMID 28926578]
12. cell morphogenesis
   results in morphogenesis of: photoreceptor cell [PMID 28926578]

Gene products: nppa, tet2, tet3